# Fuc-Lac-Cer
KEGG glycan G00683
Also called: (Gal)1 (Glc)1 (LFuc)1 (Cer)1

## Properties
* Mass: 470.4 (Cer)
* Composition: (Gal)1 (Glc)1 (LFuc)1 (Cer)1
